CD4 T cell signaling (SBML model, repository sybila/biodivine-boolean-models) (part 1 of 3)

Publication: PMID 25538703

Caveolin-1 (CAV1) is a vital scaffold protein heterogeneously expressed in both healthy and malignant tissue. We focus on the role of CAV1 when overexpressed in T-cell leukemia. Previously, we have shown that CAV1 is involved in cell-to-cell communication, cellular proliferation, and immune synapse formation; however, the molecular mechanisms have not been elucidated. We hypothesize that the role of CAV1 in immune synapse formation contributes to immune regulation during leukemic progression, thereby warranting studies of the role of CAV1 in CD4(+) T-cells in relation to antigen-presenting cells. To address this need, we developed a computational model of a CD4(+) immune effector T-cell to mimic cellular dynamics and molecular signaling under healthy and immunocompromised conditions (i.e., leukemic conditions). Using the Cell Collective computational modeling software, the CD4(+) T-cell model was constructed and simulated under CAV1 (+/+), CAV1 (+/-), and CAV1 (-/-) conditions to produce a hypothetical immune response. This model allowed us to predict and examine the heterogeneous effects and mechanisms of CAV1 in silico. Experimental results indicate a signature of molecules involved in cellular proliferation, cell survival, and cytoskeletal rearrangement that were highly affected by CAV1 knock out. With this comprehensive model of a CD4(+) T-cell, we then validated in vivo protein expression levels. Based on this study, we modeled a CD4(+) T-cell, manipulated gene expression in immunocompromised versus competent settings, validated these manipulations in an in vivo murine model, and corroborated acute T-cell leukemia gene expression profiles in human beings. Moreover, we can model an immunocompetent versus an immunocompromised microenvironment to better understand how signaling is regulated in patients with leukemia.

Compartments: extracellular; cytosol

Species
- IFNB_e: symbol S_3; in extracellular; fixed. Interferon-beta UniProt I
- CGC: symbol S_4; in extracellular; fixed. Common Gamma Chain Interleukin 2 Receptor Gamma Chain Uniprot ID: P31785
- IL27_e: symbol S_5; in extracellular; fixed. Interleukin 27 Uniprot ID Q8NEV9,Q14213
- APC: symbol S_13; in extracellular; fixed. Antigen Presenting Cell
- ECM: symbol S_19; in extracellular; fixed
- IL21_e: symbol S_24; in extracellular; fixed. Interleukin 21 Uniprot ID: Q9HBE4
- IL15RA: symbol S_29; in extracellular; fixed. Interleukin 15 receptor alpha Uniprot ID: Q13261
- IL2RB: symbol S_30; in extracellular; fixed. Formation of the interleukin 2 low affinity receptor complex with interleukin 2 receptor, beta, gamma, also response to interleukin 15 UniProt Accession ID: P14784
- Galpha_QL: symbol S_41; in extracellular; fixed
- IL10_e: symbol S_43; in extracellular; fixed. Interleukin 10 Uniprot id P22301
- alpha_13L: symbol S_52; in extracellular; fixed
- IFNG_e: symbol S_53; in extracellular; fixed. External source of Interferon gamma
- IFNGR2: symbol S_70; in extracellular; fixed. Uniprot ID: 38484
- IL4_e: symbol S_79; in extracellular; fixed. Interleukin 4 Uniprot ID P05112
- GP130: symbol S_80; in extracellular; fixed. Glycoprotein 130 (Interleukin 6 Signal Transducer) Uniprot ID : P40189
- CAV1_ACTIVATOR: symbol S_81; in extracellular; fixed
- IL15_e: symbol S_83; in extracellular; fixed. Interleukin 15 Uniprot ID: P40933
- IL9_e: symbol S_84; in extracellular; fixed
- IL23_e: symbol S_93; in extracellular; fixed. Interleukin 23 Uniprot ID: alpha Q9NPF7
- IL10RB: symbol S_99; in extracellular; fixed. Interleukin 10 receptor beta Uniprot ID: Q08334
- IL22_e: symbol S_106; in extracellular; fixed. nullnull
- TGFB_e: symbol S_120; in extracellular; fixed. Transforming Growth Factor Beta Uniprot ID: P01137
- Galpha_iL: symbol S_121; in extracellular; fixed
- IL18_e: symbol S_132; in extracellular; fixed
- IL6RA: symbol S_136; in extracellular; fixed. Interleukin 6 receptor alpha Uniprot ID: P08887
- B7: symbol S_139; in extracellular; fixed. V-set domain containing T cell activation inhibitor 1 Q5MD59
- IL10RA: symbol S_145; in extracellular; fixed. Interleukin 10 receptor alpha Uniprot ID: Q13651
- IL2_e: symbol S_148; in extracellular; fixed. Interleukin 2 Uniprot ID P60568
- MHC_II: symbol S_150; in extracellular; fixed
- IFNGR1: symbol S_155; in extracellular; fixed. Uniprot ID: P12560
- GalphaS_L: symbol S_156; in extracellular; fixed
- IL6_e: symbol S_177; in extracellular; fixed. Interleukin 6 Uniprot ID P05231
- IL12_e: symbol S_184; in extracellular; fixed. Interleukin 12 UniProtID: P29459, P68220
- IL27RA: symbol S_188; in extracellular; fixed. Interleukin 27 Receptor Alpha Uniprot ID: Q8NEV9
- Sos: symbol S_1; in cytosol; initial 0; levels 0-1. son of sevenless homolog 1 Uniprot ID: Q07889
- Galpha_Q: symbol S_2; in cytosol; initial 0; levels 0-1. G protein coupled receptor Q P50148
- IRAK1: symbol S_6; in cytosol; initial 0; levels 0-1. interleukin-1 receptor-associated kinase 1 P51617
- Bintegrin: symbol S_7; in cytosol; initial 0; levels 0-1. Beta Integrins Uniprot ID: Q16157
- Calcineurin: symbol S_8; in cytosol; initial 0; levels 0-1. Calcineurin
- IFNBR: symbol S_9; in cytosol; initial 0; levels 0-1. Interferon beta receptor Uniprot ID P17181
- GATA3: symbol S_10; in cytosol; initial 0; levels 0-1. Trans-acting T-cell-specific transcription factor GATA3 Uniprot ID: P23771
- PDK1: symbol S_11; in cytosol; initial 0; levels 0-1. 3-phosphoinositide-dependent protein kinase 1 O15530
- proliferation: symbol S_12; in cytosol; initial 0; levels 0-1. This node denotes a proliferating cell
- ERK: symbol S_14; in cytosol; initial 0; levels 0-1. Mitogen activated protein kinase 3 Uniprot ID: P27361
- PIP3_345: symbol S_15; in cytosol; initial 0; levels 0-1. Phosphatidylinositol 3,4,5-trisphosphate 3-phosphatase P60484
- MEK4: symbol S_16; in cytosol; initial 0; levels 0-1. mitogen-activated protein kinase 4 P31152
- SMAD3: symbol S_17; in cytosol; initial 0; levels 0-1. Mothers against decapentaplegic homolog 3
- Cofilin: symbol S_18; in cytosol; initial 0; levels 0-1. Cofilin 1 Uniprot ID: P23528, Q9Y281
- Crk: symbol S_20; in cytosol; initial 0; levels 0-1. Adaptor molecule CRK Uniprot ID: P46108
- IKKcomplex: symbol S_21; in cytosol; initial 0; levels 0-1. Inhibitor of nuclear factor kappa-b kinase subunit alpha, beta Uniprot ID: O15111, O14920
- NOS2A: symbol S_22; in cytosol; initial 0; levels 0-1. nitric oxide synthase 2, inducible Uniprot ID: P35228
- IL9R: symbol S_23; in cytosol; initial 0; levels 0-1. Interleukin 9 receptor Uniprot ID: Q01113
- IL10: symbol S_25; in cytosol; initial 0; levels 0-1. Interleukin 10 Uniprot ID: P22301
- IP3: symbol S_26; in cytosol; initial 0; levels 0-1. Inositol 1,4,5-trisphosphate receptor type 1 Uniprot ID: Q14643
- adenyl_cyclase: symbol S_27; in cytosol; initial 0; levels 0-1. Adenylate Cyclase Uniprot ID: Q08828
- SLP-76: symbol S_28; in cytosol; initial 0; levels 0-1. lymphocyte cytosolic protein 2 (SH2 domain containing leukocyte protein of 76kDa) Uniprot ID: Q13094
- Galpha12_13R: symbol S_31; in cytosol; initial 0; levels 0-1. G protein coupled receptor 12/13 Uniprot ID: P47775
- JAK3: symbol S_32; in cytosol; initial 0; levels 0-1. Janus kinase 3 P52333
- TGFB: symbol S_33; in cytosol; initial 0; levels 0-1. Transforming Growth Factor Beta 1 Uniprot ID: P01137
- BRAF: symbol S_34; in cytosol; initial 0; levels 0-1. Serine/Threonine -protein kinase B-raf Uniprot ID: P15056
- was: symbol S_35; in cytosol; initial 0; levels 0-1. Wiskott-Aldrich syndrome Protein Uniprot ID: P42768
- Lck: symbol S_36; in cytosol; initial 0; levels 0-1. lymphocyte-specific protein tyrosine kinase Uniprot ID: P06239
- MEKK4: symbol S_37; in cytosol; initial 0; levels 0-1. Mitogen activated protein kinase kinase kinase 4 Uniprot ID: Q9Y6R4
- IL12RB1: symbol S_38; in cytosol; initial 0; levels 0-1. Interleukin 12 receptor subunit beta 1 Uniprot ID: P42701
- TRAF6: symbol S_39; in cytosol; initial 0; levels 0-1. Tumor necrosis factor receptor-associated factor 6 Uniprot ID: Q9Y4K3
- IL4RA_HIGH: symbol S_40; in cytosol; initial 0; levels 0-1. Interleukin 4 receptor alpha Represents Interleukin 4 receptor with high activity Uniprot ID: P24394
- RORGT: symbol S_42; in cytosol; initial 0; levels 0-1. Retinoid-related orphan receptor-gamma-theta Uniprot ID: P51449
- STAT5: symbol S_44; in cytosol; initial 0; levels 0-1. signal transducer and activator of transcription 5A P42229
- IRF4: symbol S_45; in cytosol; initial 0; levels 0-1. Interferon regulatory factor 4 Uniprot ID: Q15306
- PLCb: symbol S_46; in cytosol; initial 0; levels 0-1. Phospholipase C, beta Q01970
- MEK6: symbol S_47; in cytosol; initial 0; levels 0-1. mitogen-activated protein kinase kinase 6 P52564
- TBET: symbol S_48; in cytosol; initial 0; levels 0-1. TBET is also known as T-box 21. It is the transcription factor responsible for CD4+ T helper 1 differentiation. [1][2][3]
- IL2R_HIGH: symbol S_49; in cytosol; initial 0; levels 0-1. Interleukin 2 Receptor Represents Interleukin 2 receptor in high activity level. Represents Interleukin 2 receptor alpha and beta Uniprot ID: P01589 , P14784
- CD3: symbol S_50; in cytosol; initial 0; levels 0-1. T cell surface glycoprotein CD3 gamma, delta, epsilon, and zeta Uniprot ID: P09693, P04234, P07766, P20963
- IL10R: symbol S_51; in cytosol; initial 0; levels 0-1. Uniprot ID: Q13651, Q08334
- CD28: symbol S_54; in cytosol; initial 0; levels 0-1. T Cell specific surface glycoprotein Uniprot ID P10747
- P38: symbol S_55; in cytosol; initial 0; levels 0-1. null Mitogen activated protein kinase 14 Uniprot ID: Q16539
- IFNG: symbol S_56; in cytosol; initial 0; levels 0-1. Interferon Gamma Uniprot ID: P01579
- Tyk2: symbol S_57; in cytosol; initial 0; levels 0-1. Non-receptor tyrosine-protein kinase TYK2 Uniprot ID: P29597
- PAK: symbol S_58; in cytosol; initial 0; levels 0-1. p21 protein (Cdc42/Rac)-activated kinase 1 Uniprot ID: Q13153
- Ras: symbol S_59; in cytosol; initial 0; levels 0-1. v-ral simian leukemia viral oncogene homolog A Uniprot ID: Q7KZ06, Q9UM97
- RhoGEF: symbol S_60; in cytosol; initial 0; levels 0-1. Rho guanine nucleotide exchange factor (GEF) 12 Uniprot ID: Q15085
- IL2RA: symbol S_61; in cytosol; initial 0; levels 0-1. Interleukin 2 Receptor Alpha Uniprot ID: P01589
- Grb2: symbol S_62; in cytosol; initial 0; levels 0-1. Growth Factor receptor-bound protein 2 Uniprot ID: Q60631
- NIK: symbol S_63; in cytosol; initial 0; levels 0-1. Nf-Kb inducing kinase Q8IX17
- MLC: symbol S_64; in cytosol; initial 0; levels 0-1. Myosin Light Chain Uniprot ID: P14649
- RIAM: symbol S_65; in cytosol; initial 0; levels 0-1. amyloid beta (A4) precursor protein-binding, family B, member 1 interacting protein Q7Z5R6
- SYK: symbol S_66; in cytosol; initial 0; levels 0-1. Spleen Tyrosine Kinase P43405
- IL4RA: symbol S_67; in cytosol; initial 0; levels 0-1. Interleukin 4 receptor alpha Uniprot ID: P24394
- CAV1_scaffold: symbol S_68; in cytosol; initial 0; levels 0-1. Caveolin 1 Uniprot ID: Q03135
- IL2R: symbol S_69; in cytosol; initial 0; levels 0-1. Interleukin 2 Receptor Uniprot ID: P01589 , P14784
- Shc1: symbol S_71; in cytosol; initial 0; levels 0-1. SHC (Src homology 2 domain containing) transforming protein 1 P29353
- GFI1: symbol S_72; in cytosol; initial 0; levels 0-1. Zinc finger like protein GFI1 Uniprot ID: Q99684
- IL23R: symbol S_73; in cytosol; initial 0; levels 0-1. Interleukin 23 Receptor Uniprot ID: Q5VWK5
- G_Actin: symbol S_74; in cytosol; initial 0; levels 0-1. Globular Actin Uniprot ID: P63261
- IL4: symbol S_75; in cytosol; initial 0; levels 0-1. Interleukin 4 Uniprot ID: P05112
- Rap1: symbol S_76; in cytosol; initial 0; levels 0-1. RAP1 GTPase activating protein P47736
- Galpha_iR: symbol S_77; in cytosol; initial 0; levels 0-1
- LAT: symbol S_78; in cytosol; initial 0; levels 0-1. linker for activation of T cells Uniprot ID: O43561
- MEK1_2: symbol S_82; in cytosol; initial 0; levels 0-1. mitogen-activated protein kinase 1 P28482
- SOCS3: symbol S_85; in cytosol; initial 0; levels 0-1. suppressor of cytokine signaling 3 O14543
- ITK: symbol S_86; in cytosol; initial 0; levels 0-1. IL2-inducible T-cell kinase Uniprot ID: Q08881
- STAT4: symbol S_87; in cytosol; initial 0; levels 0-1. signal transducer and activator of transcription 4 Q14765
- LIMK: symbol S_88; in cytosol; initial 0; levels 0-1. LIM domain kinase 1 Uniprot ID: P53667
- BCL10_Malt1: symbol S_89; in cytosol; initial 0; levels 0-1. B cell lymphoma and Mucosa associated lymphoid tissue lymphoma transloaction protein 1 Uniprot ID: O95999, Q9UDY8
- EPAC: symbol S_90; in cytosol; initial 0; levels 0-1. Rap guanine nucleotide exchange factor (GEF)-like 1 Q13905
- Arp2_3: symbol S_91; in cytosol; initial 0; levels 0-1. Actin related protein 2 and 3 Uniprot ID: P61160, P61158
- IL22: symbol S_92; in cytosol; initial 0; levels 0-1. Interleukin 22 Uniprot ID: Q9GZX6
- STAT5_HIGH: symbol S_94; in cytosol; initial 0; levels 0-1
- FAK_576_577: symbol S_95; in cytosol; initial 0; levels 0-1. Focal Adhesion Kinase phosphorylated on Tyrosine residues 576 and 577 Uniprot ID: Q05397
- AP1: symbol S_96; in cytosol; initial 0; levels 0-1. Transcription factor AP1 Uniprot ID: P05412
- Bcl10_Carma1_MALTI: symbol S_97; in cytosol; initial 0; levels 0-1. B cell lymphoma, Caspase recruitment domain-containing protein 11, Mucosa associated lymphoid tissue lymphoma transloaction protein 1 Uniprot ID: O95999, Q9BXL7, Q9UDY8
- cAMP: symbol S_98; in cytosol; initial 0; levels 0-1. Cathelicidin antimicrobial peptide Uniprot ID: P49913
- STAT1: symbol S_100; in cytosol; initial 0; levels 0-1. signal transducer and activator of transcription 1 P42224